N-Acetyl-Galactosamine and Galactosamine Utilization

Functional roles, each with the reactions it catalyses.

6-phosphofructokinase (EC 2.7.1.11)
  ATP + D-fructose-6-phosphate <=> ADP + H+ + D-fructose-1,6-bisphosphate (rxn00545)
  ATP + Sedoheptulose7-phosphate <=> ADP + H+ + Sedoheptulose 1,7-bisphosphate (rxn01343)
  ATP + D-Tagatose 6-phosphate <=> ADP + H+ + D-Tagatose 1,6-biphosphate (rxn02314)

Class: Carbohydrates > Aminosugars